Caption: Schematic workflow of the study design investigating the relationship between gut microbiome and IgA nephropathy. The study integrates data from two main sources: gut microbiome genetic instruments from GWAS (N = 7738) analyzing 412 gut microbiota taxa, and IgAN GWAS meta-analysis data from 11 European cohorts (5556 cases and 21,178 controls). MR analysis was performed after filtering (p < 1e − 5, R2 < 0.01, kb = 10,000, F > 10) to assess causality. Multiple MR methods including IVW, MR-egger, and weighted median were employed, along with sensitivity and pleiotropy analyses. The study also incorporated publicly available 16S rRNA sequencing data from two independent batches (batch 1: IgAN = 44, HC = 30; batch 2: IgAN = 36, HC = 21), which were analyzed using ConQuR and Lotus2 for batch effect correction and subsequent diversity and differential abundance analyses. Mediation analysis was conducted to evaluate the role of serum IgA levels in the causal pathway. Assumption 1: the genetic IVs are strongly associated with exposure. Assumption 2: the genetic IVs are not associated with confounders linked to the selected exposure and outcome. Assumption 3: the genetic IVs influence the outcome only through the exposure. Abbreviations: ConQuR: conditional quantile regression; IgAN: IgA nephropathy; MR: Mendelian randomization; IVW: inverse variance weighted; HC: healthy control; GWAS: genome-wide association studies
Paper: Causal relationships between gut microbiota and IgA nephropathy: evidence from Mendelian randomization and microbiome validation. Xin Wang, et al. Ren Fail. 2025 Jun 25;47(1). PMC12893488, F1
Pathway figure: Schematic workflow of the study design investigating the relationship between gut microbiome and IgA nephropathy
